TEX101
Organism: Homo sapiens
Identifier: Q9BY14
Protein name: Testis-expressed protein 101

Regulation collected from pathway and interaction resources:
- SIGLEC8 (Sialic acid-binding Ig-like lectin 8) acts on TEX101 [Cellinker; PMID 32589946]

Intercellular roles and location: adhesion, cell adhesion, cell surface, ecm, extracellular, intracellular, peripheral, plasma membrane, secreted